nickel monoxide
Rattus norvegicus, Comparative Toxicogenomics Database, MeSH C028007

Nickel monoxide results in increased expression of mRNA:
- A3galt2, Aaas, Aamdc, Aars1, Aars2, Abca1, Abca3, Abcb8, Abcb9, Abcg1, Abhd12, Abhd8, Ablim1, Abr, Acaa1b, Acot7, Acsm5, Actb-ps6, Actr1b, Acvr2b, Adamtsl2, Adamtsl4, Adap1, Adck1, Adck5, Adipor2, Ado, Adora1, Aebp1, Afg3l1, Agap1, Agap3, Agl, Ago2, Agpat2, Ahnak2, Ak4, Akap13, Akap8l, Akr1b1-ps1, Akr1b15, Akr1b8-ps1, Akr1c8, Akt1, Akt1s1, Akt2, Alas2, Aldh18a1, Aldh4a1, Aldoa, Aldoart2, Amdhd2, Amigo3, Amz1, Ankrd11, Ankrd13a, Ankrd54, Anks1a, Anln, Ano10, Anpep, Anxa11, Anxa6, Ap1b1, Ap1m1, Ap5b1, Apbb3, Aph1b, Apobr, Apoc3, Apom, Arfgap2, Arfgap3, Arfgef2, Arfip2, Arg1, Arhgap10, Arhgap22, Arhgap27, Arhgap45, Arhgdia, Arhgef11, Arhgef12, Arhgef18, Arhgef26, Arhgef28, Arhgef7, Arid3a, Arl11, Arl4d, Armc6, Arrb2, Arsb, Arsl, Asb6, Asic1, Asns, Atf6, Atf6b, Atg16l1, Atg7, Atp13a1, Atp13a2, Atp13a4, Atp1a1, Atp2b3, Atp6ap2, Atp6v0a2, Atp6v0c, Atp6v0d2, Atp6v0e2, Atp6v1a, Atp6v1b2, Atp9b, Atxn2l, Axin2, Axl, B2m, B3gnt3, B3gnt7, B4galt2, Baalc, Baiap2, Bap1, Batf, Batf2, Batf3, Baz2a, Bbln, Bbs1, Bbx, Bcam, Bcap29, Bcar1, Bcas3, Bcat1, Bcl2a1, Bcl2l1, Bcl7c, Bdh1, Bend6, Bhlha15, Bhlhe40, Bhlhe41, Bicdl1, Bicdl2, Bin2, Bmp1, Bop1, Brf1 (PMID 19167457)
- Brms1l, Btbd2, Btk, Btrc, Bub1b, Bud23, C2, C2cd2l, C2cd4d, C3, C3h11orf96, C4a, C4bpa, C4bpb, C5, C5ar1, Cad, Calr, Camk1, Camk1g, Cant1, Capg, Capn1, Ca14, Ca5a, Card9, Carhsp1, Caskin1, Caskin2, Cbfa2t3, Cc2d1a, Ccdc136, Ccdc22, Ccdc92, Cchcr1, Ccl12, Ccl17, Ccl2, Ccl22, Ccl3, Ccl6, Ccl7, Ccm2, Ccn1, Ccnf, Ccr1, Ccr10, Ccr5, Cd177, Cd19, Cd300ldl1, Cd300lf, Cd47, Cd52, Cd6, Cd68, Cdc25b, Cdc42bpb, Cdc42bpg, Cdc42ep3, Cdh17, Cdk2ap2, Cdkn2a, Cdkn3, Cdt1, Cdyl2, Ceacam4, Cebpa, Cebpb, Cela1, Celsr1, Cep89, Cfap58, Cfi, Cfp, Ch25h, Chac1, Chchd10, Chd4, Chd7, Chi3l1, Chst1, Chst15, Cited2, Ckap2, Cklf, Cks2, Clcf1, Clcn5, Cldn3, Cldn9, Clec2g, Clic2, Clptm1, Clspn, Cmtm7, Cmtr1, Cndp2, Cnpy3, Col16a1, Col2a1, Col4a2, Col5a1, Colgalt1, Commd9, Comt, Cops4, Copz2, Coro1b, Coro1c, Coro7, mt-Co3, Cpb1, Cpb2, Cpne4, Cpne5, Crat, Crebbp, Creld1, Crip1, Crlf1, Csf1r, Csk, Csnk1g2, Cstb, Ctdnep1, Ctdspl, Ctnnb1, Ctnnbip1, Ctsa, Ctsd, Ctsz, Cx3cl1, Cx3cr1, Cxcl1, Cxcl17, Cxcl2, Cxcl3, Cxcr1, Cyba, Cybb, Cyfip2, Cyp2b3, Cyp2c23, Cyp51, Dab2, Dact2, Dapk1, Dapk3, Dbnl (PMID 19167457)
- Dctn1, Ddost, Ddx23, Ddx31, Decr1, Def6, Defb4, Dennd1b, Dennd3, Dennd6b, Derl3, Desi1, Dhx35, Dlgap4, Dmkn, Dmwd, Dnajb5, Dnal4, Dnase1l3, Dnmbp, Dnpep, Dock10, Dok1, Dok3, Dok4, Dot1l, Dpep3, Dpp3, Dpp7, Dpp9, Dram1, Dsc2, Dsn1, Dst, Dtnb, Dtx2, Duox1, Duoxa1, Dusp2, Dusp3, Dusp7, E2f3, E2f8, Ect2, Eef2, Eeig2, Eepd1, Eftud2, Egfl6, Egln2, Ehbp1l1, Ehmt2, Eif3b, Eif4g3, Elmo2, Elovl1, Eme1, Emilin1, Emilin2, Endod1, Eng, Eno1, Eno1-ps11, Eno2, Entpd3, Entrep1, Eny2, Ephb3, Epn2, Ess2, Ethe1, Etv5, Exoc3l1, Faap100, Fabp4, Fabp5, Fam13b, Fam167a, Fam168a, Fam234a, Fam3b, Farp1, Fasn, Fbh1, Fbxo31, Fbxo46, Fbxo6, Fbxw5, Fcer1a, Fcer1g, Fcgr2a, Fcgr3a, Fcrl2, Fcsk, Fdft1, Fdps, Fes, Fetub, Fgd2, Fgg, Fhip2a, Fhip2b, Fkbp15, Fkbp5, Flii, Flna, Flnb, Flnc, Fmnl1, Fstl3, Fth1, Ftl1, Ftl1l5, Ftl1l6, Fut7, Fxr2, Fzd2, G4, G6pd, Gaa, Gabarapl1, Gabre, Gadd45g, Galr2, Gapdh, Gapdh-ps1, GAPDH-PS11, Gas6, Gas7, Gatad2a, Gch1, Gda, Gfra3, Gga1, Gga3, Gipc1, Gja1, Gjb1, Gjb6, Glg1, Glis2, Glo1, Glrx, Gm2a, Gna12, Gna15, Gnb2, Gnl1, Golga3, Gorasp2 (PMID 19167457)
- Got2, Gpank1, Gpnmb, Gpr137, Gpr141, Gpr146, Gpr157, Gpx1, Grik4, Grin2c, Grina, Grn, Gsto1, Gtf2h4, Gtf2ird1, Gtf3c1, Gtpbp2, Gys2, H1f10, H2bc21, Habp4, Hacl1, Hbb-b1, Hcls1, Hdac7, Hdlbp, Heatr1, Hebp1, Hectd3, Hectd4, Helz2, Hexa, Hip1r, Hk1, Hk3, Hlx, Hmgcs1, Hmgn1, Hmox1, Hpcal1, Hpn, Hs3st6, Hspa12b, Hspa8, Hspbp1, Hspd1l2, Htt, Icos, Idi1, Ier5, Iffo1, Ifi27l2a, Igf1, Ighg1, Ighmbp2, Igkv2-112l2, Igkv28, Igsf7l1, Ikbke, Il17ra, Il18, Il20rb, Inf2, Inpp5d, Inppl1, Ipo4, Iqgap1, Irf8, Irx1, Irx3, Itga7, Itih1, Itih4, Itpk1, Itpr3, Ivd, Jag2, Junb, Jund, Kansl3, Kars1, Katnb1, Kcnab1, Kcnn3, Kcnn4, Kcnq1, Kctd4, Kdm4a, Kdm6b, Keap1, 2510039O18Rikl, Kif15, Kif1b, Kif26a, Kif26b, Kif2c, Kifc1, Klc2, Klhdc3, Klhdc8b, Klhl17, Klhl21, Klhl22, Klhl25, Klhl26, Klhl42, Klk13, Klra17, Kmt2b, Kmt5a, Kmt5c, Kng1, Kpna3, KRTAP6-2, L3mbtl3, Lama5, Lamp1, Laptm4b, Lasp1, Lcn2, Ldb1, Ldlr, Lemd2, Lgals3, Lgals3bp, Lgmn, Lilrb3, Lilrb4, Lipa, Lipogenin, Llgl1, Lmna, Lonrf3, Lpcat1, Lrch4, Lrp10, Lrp5, Lrrc10b, Lrrc24, Lrrc47, Lrrc8b, Lrrc8e, Lrrk1, Ltbr, Ly6al, Ly6i, Ly6cl1, Lyn, Lztr1, Lzts2 (PMID 19167457)
- M6pr, Mab21l3, Madd, Mafb, Man1b1, Man1c1, Man2b1, Man2b2, Map3k3, Map4k2, Map6, Mapk8ip1, Mapk8ip3, Mapkapk3, Marcksl1, Mast2, Mat1a, Matn4, Mau2, Mbd6, Mbl1, Mboat7, Mc2r, Mcat, Mcf2l, Mcm2, Mcm5, Mcoln2, Mcrs1, Med13l, Med15, Med16, Meis3, Mgat4b, Micall2, Mid1ip1, Miga2, Mindy1, Mitf, Mki67, Mlc1, Mllt6, Mmp12, Mmp19, Mmp2, Mobp, Mocs1, Mrgprx3, Mrpl13, Mrps27, Msl3, Msr1, Mt1a, Mthfd2, Mtmr14, Muc1, Mvb12b, Mvp, Mx2, Mybpc2, Myh14, Mylk2, Myo1c, Myo5a, Myo7a, Myo9b, Mzf1, Naa11, Naaa, Nacc2, Nagpa, Naip5, Napsa, Nat10, Nav2, Nbeal2, Ncaph2, Ncf1, Ncf2, Nckap1l, Ncoa3, Ncoa5, Ndc80, Ndrg1, Ndufa11, Ndufa3, Nectin2, Nectin4, Nek8, Neu1, Neurl4, Nfe2l3, Nfix, Nfkbie, Nfrkb, Nhsl3, Niban2, Ninj1, Nisch, Nkiras2, Nlrx1, Nmt2, Nomo1, Nos3, Noxo1, Npc1l1, Npc2, Npepl1, Npl, Nr1d1, Nr2f6, Nrcam, Nrg2, Nrip1, Nsd2, Nsmf, Ntf4, Nudt3, Numa1, Obscn, Obsl1, Ogdh, Olr1088, Omp, Or10c1, Or14a258, Or1f26, Or4c35, Or5w22, Orai1, Orai2, Ormdl3, Osbpl3, Osbpl5, P3h3, P3h4, Pabpc4, Palm2akap2, Parp4, Parvg, Pax2, Pcdh1, Pcdh11x, Pcdh17, Pck1, Pck2, Pcnx3, Pcsk1n, Pcyt2, Pdcd11 (PMID 19167457)
- Pde4c, Pde4d, Pex6, Pgs1, Phc2, Phf8, Phgdh, Phkg2, Phldb3, Phyhd1, Pi4k2a, Piezo1, Pigq, Pigr, Pik3r2, Pilra, Pimreg, Pip4k2c, Pitpnm1, Pkm, Pkn3, Pkp3, Pla2g15, Pla2g1b, Pla2g2a, Pla2g6, Plagl2, Plaur, Plbd2, Plcb2, Plcd1, Plcg1, Plcg2, Pld1, Pld2, Pld3, Plekhg2, Plekhh1, Plekho2, Plk1, Plk3, Plod1, Plpp3, Plxnb1, Plxnb2, Pmepa1, Pnpla6, Pnpla7, Pnpo, Polm, Polr3c, Pparg, Ppm1l, Ppme1, Ppp1r12c, Ppp1r14b, Ppp1r15a, Ppp1r16a, Ppp1r18, Ppp2r5b, Ppp2r5d, Ppp4r1, Ppp5c, Praf2, Pram1, Prdm2, Prdm9, Prdx5, Preb, Prelid1-ps5, Prex1, Prickle3, Prickle4, Prkd2, Prl6a1, Prmt2, Prodh1, Prodh2, Prrc2a, Prx, Psmc1, Psmd2, Psmd3, Ptger2, Ptms, Ptpn7, Pum2, Pygo2, Pyroxd2, Qki, Qsox1, R3hdm4, Rab11fip1, Rab15, Rab35, Rab3a, Rab3gap2, Rab3il1, Rac2, Ralgapa1, Ralgds, Rangap1, Rapgef3, Rara, Rasa4, Rassf4, Rbm47, Rbp1, Rbpjl, Rbpms, Rdh11, Reep4, Rest, Retnla, Retreg2, Retsat, Rexo1, Rfng, RGD1565959, Rgl2, Rgs1, Rgs12, Rgs19, Rgs3, Rhbdd3, Rhbdl2, Rhoh, Rhov, Rinl, Ripor1, Rmdn2, Rmi1, Rmnd5b, Rnase11, Rnase9, Rnaset2, Rnf187, Rnf19b, Rnf207, Rnf215, Rps15, Rpsa, Rpusd1, Rragd, Rras2, Rrp1b, RT1-A3, RT1-Bb, RT1-CE16, RT1-CE3 (PMID 19167457)
- RT1-Db1, RT1-DMa, RT1-DOb, Rt1-ec2, RT1-T18, Rtn4ip1, Rufy3, Rundc1, Runx2, Rxrb, S100g, S1pr4, Saa4, Sart3, Sash3, Sbf1, Sbno2, Sbsn, Scarb1, Scd, Scn10a, Scyl1, Sdc3, Sdc4, Sdf2l1, Sdk1, Sec14l1, Sec14l2, Sel1l3, Selenoo, Sema4a, Serhl2, Serpina10, Serpina5, Serpinb8, Serpine2, Serpinf2, Sesn2, Setd5, Sez6l2, Sf3b2, Sgk1, Sgsm2, Sh2b1, Sh3bp2, Sh3glb2, Shb, Shc1, Shroom3, Sidt2, Siglec1, Siglecg, Sirt2, Sirt6, Skic2, Slamf9, Slc11a1, Slc13a2, Slc15a4, Slc16a11, Slc16a3, Slc23a4, Slc25a1, Slc25a39, Slc26a11, Slc26a4, Slc26a8, Slc27a4, Slc2a1, Slc2a10, Slc2a8, Slc35c2, Slc35e4, Slc37a1, Slc38a10, Slc38a7, Slc39a13, Slc41a2, Slc44a2, Slc48a1, Slc4a2, Slc6a8, Slc7a1, Slc7a2, Slc7a4, Slc7a7, Slc9a9, Smad6, Smarca4, Smpdl3a, Smyd2, Smyd4, Snap29, Snd1, Snta1, Snx19, Snx20, Socs2, Sod2, Sort1, Sox4, Sp5, Spef1, Spg7, Spi1, Spire1, Spns1, Spp1, Sqle, Sqstm1, Srd5a1, Srebf1, Srm, Sspn, St14, Stard3, Stat3, Stat5b, Stim1, Stom, Strn4, Stx5, Stxbp2, Sun2, Susd2, Syk, Syngr2, Szt2, Taf4b, Taf6l, Tagln2, Tal1, Tango6, Tbc1d10b, Tbc1d22b, Tbc1d9b, Tbce, Tbkbp1, Tbrg4, Tbx1, Tbxa2r, Tbxas1, Tceanc2, Tcf25, Tcof1, Tcp11, Tcta, Tead3, Tecpr1, Tecpr2 (PMID 19167457)
- Telo2, Tent5b, Tex15, Tex264, Tfeb, Tfec, Tfip11, Tgfb1, Tgfbr1, Tgoln2, Thop1, Thra, Thrsp, Tiam1, Tlcd4, Tlnrd1, Tm4sf5, Tmcc2, Tmem120a, Tmem129, Tmem131, Tmem163, Tmem171, Tmem202, Tmem229b, Tmem259, Tmem268, Tmem59l, Tmod4, Tnfaip2, Tnfaip8l2, Tnfrsf17, Tnfrsf4, Tnfrsf8, Tnfrsf9, Tnip1, Tnk1, Tnnt3, Tom1, Tonsl, Top2a, Tor1b, Tor2a, Tp53i11, Tpcn1, Tpcn2, Tpgs2, Tpm1, Tpmt, Tpx2, Traf4, Traf7, Trafd1, Trappc10, Trappc9, Trem1, Trem2, Trib1, Trib3, Trim11, Trim28, Trim3, Trio, Trmt1, Trmt61a, Trpc4ap, Trpm4, Trpv2, Tsc22d3, Tsen54, Tspoap1, Ttc22, Ttk, Ttll12, Ttpal, Tubg1, Twf2-ps1, Txndc11, Txnrd3, Uba5, Ubac2, Ube2c, Ube2g2, Ubqln4, Ubr2, Ubtd1, Ubxn7, Uckl1, Ucp1, Ucp2, Ulk1, Unc50, Unc5b, Unc93b1, Unk, Upk3bl1, Usf2, Usp43, Usp5, Usp8, Vac14, Vamp2, Vars1, Vav1, Vegfb, Vill, Vim, Vps11, Vps13d, Vps18, Vps52, Vps8, Vps9d1, Vwa7, Was, Wbp1l, Wdr1, Wdr33, Wdr4, Wdr46, Wdr6, Wdr81, Wdr91, Wfs1, Wnk1, Wnk4, Wnt7a, Wwc1, Xrcc5, Xxylt1, Xylb, Yars1, Ybey, Chchd2l2, Zbtb16, Zbtb21, Zbtb3, Zbtb43, Zbtb48, Zcwpw1, Zdhhc14, Zer1, Zfand2a, Zfhx3, Zfhx4, Zfp13, Zfp142, Zfp219, Zfp276, Zfp324 (PMID 19167457)
- Zfp36l2, Zfp513, Zfp574, Zfp692, Zfp703, Zfp775, Zfp853, Zfyve19, Zmym3, Zscan20, Zswim9 (PMID 19167457)
- Casp12, Casp9, Ddit3, Eif2ak3, Ern1, Hspa5 (PMID 28945320)
- Gli1, Ptch1, Shh, Smo (PMID 34608745)
- Chuk, Gata3, Nfkb1 (PMID 27464988)
- Il1b, Il6, Tnf (PMID 35006638)

Nickel monoxide results in decreased expression of mRNA:
- 1700001K19Rikl, 1700040F17Rikl, Aadacl4fm1, Abce1, Abhd14b, Abl2, Ablim3, Abra, Acaca, Ace, Acer2, Ache, Acp6, Acsl1, Actb, Actl7a, Adam10, Adam12, Adam19, Adam26a, Adam7, Adamts6, Adamtsl5, Adarb1, Adcy7, Add1, Adgrv1, Adh6a, Adra1b, Adra2a, Adra2b, Adrb2, Ahctf1, Ahcyl1, Akap5, Aknad1, Akr1c12l1, Alb, Aldh1a7, Alox5, Alx1, Alx3, Amh, Amigo1, Amigo2, Amn, Ampd2, Ankk1, Ankrd17, Anks4b, Aoah, Apoa5, Apoe, Apol9a, Apold1, Aqp7, Arhgap17, Arhgap20l1, Arhgef1, Arhgef37, Armcx6, Arpc2, Arpp21, Arrdc3, Arsj, Art4, Asb1, Asic4, Ass1, Atad1, Ate1, Atg5, Atp1b3, Atp2a1, Atp5mc3, Atp6v0d1, Avil, Avpr2, B3gat1, Bbs4, Bcar3, Bcl2l10, Bcl2l15, Bcl6b, Bco1, Bloc1s1, Bmp2, Bmp3, Bmyc, Borcs8, Bpifa1, Brcc3, Brd1, Bsn, Bud13, C1galt1c1, C1ql2, C1qtnf1, C2cd2, C2h5orf22, Cachd1, Cacna1d, Cacna1e, Cacna1i, Calb2, Calm3, Caly, Cand1, Canx, Capza1, Ca1, Carmil1, Casz1, Cav3, Cbfa2t2, Cbll1, Cby2, Ccdc187, Ccdc71l, Ccdc91, Ccl11, Ccnl1, Ccp110, Ccr9, Cct7, Cd101, Cd300a, Cd300c2, Cd7, Cdc42ep1, Cdc42ep2, Cdk14, Cdk18, Cdk2ap1, Cdkl1, Cdon, Ceacam20, Cebpd, Celf4, Celf5, Celsr2, Cers1, Cfap126, Chad, Chrm4, Chrna10, Chrng, Cirbp, Clca2, Cldn8 (PMID 19167457)
- Clec2d, Clec2l, Clmp, Clpp, Clspn, Clvs1, Cngb1, Cnih4, Cnot6, Col20a1, Col4a4, Col8a1, Comtd1, Coq8a, Coro1a, Cox15, Cox7c, Cox8b, Cpa2, Cpeb1, Cpn1, Crtc2, Crtc3, Cryba1, Crym, Csad, Csde1, Csnk2a2, Csrnp1, Cstf1, Cstf2t, Ctla4, Ctnna3, Ctrb1, Ctsj, Ctxn1, Cxadr, Cxcl9, Cxxc5, Cyb5d1, Cyb5r3, Cyp11b3, Cyp17a1, Cyp1a2, Cyp27a1, Cyp2b21, Cyp2d4, Cyp2e1, Cyrib, Cyyr1, Dagla, Dcaf12l2, Dcaf15, Dcst1, Dcstamp, Ddit4, Ddr2, Ddx1, Ddx24, Ddx3x, Ddx47, Defb50, Dennd2a, Dhdds, Dlg5l17, Dmtn, Dnaaf1, Dnah1, Dnai1, Dnajb1, Dnajb13, Doc2b, Dpp8, Drd2, Drd3, Drd5, Dsg2, Dusp1, Dusp15, Dusp26, Dync1i2, Dync2h1, Ebp, Echdc3, Edc4, Edn3, Eef1a2, Efcab6, Efna3, Efnb3, Ehd1, Eif6, Elavl2, Elk4, Elmod1, Elobl7, Emcn, Ep400, Ephb2, Ephx3, Epor, Ercc5, Erfl, Erg, Ergic2, Ermap, Errfi1, Esm1, Espn, Etv2, Etv3, Eva1b, Eya4, F11, F2r, F2rl1, F2rl3, Fabp9, Fam151a, Fam174c, Fam184b, Fam193a, Fam3d, Sack1f, Fbln7, Fbn2, Fbp1, Fbxl13, Fbxl2, Fbxo41, Fbxw8, Fcnb, Ffar2, Fgd1, Fgf2, Fgl2, Fh, Fhod1, Fiz1, Fktn, Flg, Fli1, Fmo1, Folr1, Fosl2, Foxb1, Foxc2, Foxn1, Foxred2, Frem2 (PMID 19167457)
- Fut2, Fxyd1, Gab2, Gabra5, Gabrq, Gadd45b, Galk1l1, Galnt3, Gapdhs, Garin1b, Gas2, Gas2l1, Gast, Gbx2, Gclm, Gdf5, Gdf7, Ggt5, Ghdc, Ghrh, Gja6, Gjb4, Gjd4, Gnai2, Gnal, Gng12, Gosr1, Gosr2, Gp1bb, Gp9, Gpbp1, Gpihbp1, Gpr15, Gpr153, Gpr156, Gpr162, Gpr176, Gpr18, Gpr22, Gpr3, Gprasp3, Gprin1, Gpsm1, Gpx6, Grem2, Grik1, Grik3, Grik5, Grin1, Grin2d, Grk1, Grk6, Grm3, Gstm2, Gsx1, Gtf2h2, Gtpbp1, Gtse1, Gzmb, H2ap, Hand1, Hapln3, Hapln4, Has1, Havcr1, Hcn2, Hdac1, Hdac2, Hdac4, Hecw2, Hes5, Hes6, Hey2, Hif3a, Hjurp, Hlcs, Hmgcl, Hmmr, Hnf4a, Hoga1, Hopx, Hoxc5, Hpgds, Hrh4, Hspa1a, Hspa1l, Hspa8-ps17, Hspb6, Htr3b, Htr5b, Hydin, Id4, Idh3b, Ifitm10, Ifitm6, Ifitm3-ps2, Ift27, Ift43, Igfbp1, Igfbp6, Igfbpl1, Igh-6l1, Ikzf3, Il1b, Il22ra1, Il2rg, Il33, Impa2, Ints7, Intu, Ipo5, Iqcf6, Irf2bp1, Irs3, Itga3, Itgb1bp2, Jade2, Jhy, Jph1, Kalrn, Kansl1, Kat14, Kazald1, Kazn, Kcna10, Kcna3, Kcng2, Kcns2, Kdm2b, Kdm4c, Kel, Kif2a, Kirrel1, Kiss1r, Klf11, Klf15, Klf2, Klf5, Klhdc7b, Klhl18, Klhl7, Klk1, Klk1c10, Klk1c2, Klk6, Klk9, Klra1, Klra5, Kras, Krt13 (PMID 19167457)
- Ky, L3hypdh, Lactb, Larp6, Lcn5, Lemd3, Lgals2, Lhfpl4, Lhfpl6, Lhx3, Lif, Lim2, Limd1, Lin28a, Lmo1, Lnpep, Lnx2, Lratd1, Lrp8, Lrrc15, Lrrc27, Lrrc30, Lrrc36, Lrrc41, Lrrc58, Lrrc63, Lrrc8a, Ltk, Ly49s7, Ly6e, Ly6g6d, Lyl1, Lynx1, Lypd2, Lypla1, Mafg, Mag, Map3k4, Map6d1, Marchf11, Masp1, Matn1, Med1, Med21, Med24, Mef2a, Meig1, Mepce, Mex3a, Mfap5, Mixl1, Mlf2, Mmp25, Mmp28, Mmrn2, Mon1b, Mrpl21, Mrpl42, Mrps16, Msgn1, Msh5, Mtcl1, Mtm1, Mtss1, Muc4, Muc6, Mxd1, Myadml2, Myh3, Myl12b, Myl9, Myo3b, Myoc, Myocd, N4bp3, Nanos1, Naxe, Nckap5, Ndufa2, Neb, Nectin1, Nek1, Nemp2, Neurod2, Nexmif, Nfil3, Nfkbia, Ngf, Nherf2, Nhlh2, Nkd1, Nkrf, Nkx2-5, Nkx3-1, Nlgn3, Nme4, Nop53, Notch1, Notch2, Npas3, Npbwr1, Npr1, Npr3, Npvf, Npy4r, Nrgn, Nrp1, Nt5dc2, Ntsr2, Nudt4, Nxph4, Odc1, Ogdhl, Ogt, Oit3, Olr1198, Olr1433, Olr1471, Oprd1, Or10a2, Or10ag52b, Or10ag59b, Or10ak14, Or10al27, Or10d5b, Or10g9b, Or10j3b, Or11h23b, Or12d13, Or12j3, Or13a18b, Or13a27e, Or13c7e, Or13p5, Or14j5e, Or14n1, Or1a1, Or1e22, Or1e32, Or1f20, Or1f30, Or1f45, Or1j19, Or1j22, Or1p1, Or1p1e, Or2a57, Or2av9, Or2d2b, Or2d36b (PMID 19167457)
- Or2d3c, Or2t45, Or2v2, Or2w6, Or2y11, Or2y1d, Or4c121, Or4d10c, Or4f53b, Or4f60, Or4x11, Or51a25, Or51q1d, Or51v8, Or52e15c, Or52n1b, Or52n2f, Or52s1b, Or52z1, Or52z13, Or56a5, Or5aq1d, Or5b106, Or5b123, Or5h26, Or5p5b, Or6b2, Or6c69b, Or6e1, Or6f2, Or6x1, Or6y1, Or7g23, Or7g30, Or7h7, Or8b1b, Or8c10b, Or8c11, Or8g26, Or8g34b, Or8u3, Or9i1b, Or9k7, Or9s27, Osbpl6, Osgin1, Osr1, Otop1, Otop3, Otud7b, Otx1, Oxnad1, P4htm, Pabir2, Pacs1, Pacsin3, Padi3, Paip1, Panx2, Papolg, Patz1, Pbp2, Pbx1, Pcdhb3, Pcdhga2, Pcdhga5, Pcdhgb6, Pced1bl1, Pcgf6l1, Pdcd7, Pdcl3, Pde10a, Pde4b, Pdha2, Pdlim3, Pdzd7, Pdzrn4, Pex11a, Pgm5, Phactr1, Phox2a, Phpt1, Phykpl, Pipox, Pira2, Pkp1, Pla2g2d, Plagl1, Plekha6, Plekho1, Plp1, Plvap, Plxdc1, Pnldc1, Polr2a, Porcn, Pou2f3, Ppef2, Ppfia4, Ppl, Ppm1a, Ppp1r13b, Ppp1r14a, Ppp2r1b, Pprc1, Prickle1, Prkag3, Prkar2a, Prkce, Prkci, Prl8a3, Prmt7, Procr, Oprpn, Prom2, Prox1, Prp2, Prph2, Prb3, Prrt2, Prss16, Prss41, Prss56, Psg16, Psma7, Psmb8, Psmc6-ps2, Pspn, Psx1, Ptgdr2, Ptgr1, Ptp4a3, Ptprh, Ptprn2, Pttg1, Purg, Pwwp3a, Pycr2, Rab19, Rab1-ps1, Rab31, Rabep1, Rabif, Rabl3, Ramp3, Ranbp17, Rap1gap2, Rapgef5, Rasd1, Raver1 (PMID 19167457)
- Rbm14, Rbm22, Rbm27, Rbm42, Rbp3, Rcn1, Reg3a, Rem2, Rftn1, Rgs11, Rgs6, Rhd, Rheb, Rhoxf5, Rnf112, Rnf128, Rnf224, Rnf4, Rnf43, Rnft2, Rorc, Rpl19, Rpl29, Rpl29l4, Rpl29-ps3, Rpl3, Rpl32l1, Rpl36a, Rpl36al-ps5, Rpl36l1, Rplp0, Rps16-ps2, Rps27a-ps5, Rps28, Rspo1, RT1-M5, Rundc3a, Rxrg, Ryr2, Ryr3, S100a8, Sacm1l, Samd4b, Sap18, Sap30l, Sarm1, Satb2, Saxo2, Scd, Sec24a, Sema4g, Sema7a, Septin3, Serpinb10, Sertad2, Sf3b1, Sfpq, Sh3pxd2a, Sh3pxd2b, Sh3rf2, Sh3rf3, Sh3tc2, Siglech, Six1, Six6, Slc12a6, Slc14a1, Slc17a1, Slc17a6, Slc19a2, Slc1a7, Slc25a30, Slc25a33, Slc29a4, Slc31a1, Slc31a2, Slc39a1, Slc43a3, Slc46a1, Slc49a4, Slc4a1, Slc6a16, Slc6a4, Slc7a15, Slc9a2, Slc9a8, Slco5a1, Smg6, Smim38, Snrpg, Snx14, Snx8, Sobp, Socs6, Sowahb, Sox6, Sp1, Sp9, Spaca4, Spata20, Spata33, Spem1, Spetex2b, Spetex2d, Spon2, Sprr1a, Sprr1b, Sptbn1, Srcap, Srd5a2, Srf, Srgap2, Srrm3, Srsf6, Srsf7, Ssc5d, Sstr2, Stac2, Stfa2, Stmn2, Strn3, Sumo3, Susd5, Sv2b, Sybu, Syn1, Syt17, Syt8, Tac1, Tac4, Taf10, Taf12, Taf1d, Tbata, Tctn3, Tdrd12, Tead1, Tead2, Tesc, Tex10, Tfap2e, Tg, Tgfbi, Tgm1, Thap11, Thrb, Tinf2, Tlr7, Tlx2, Tm4sf20 (PMID 19167457)
- Tm6sf2, Tmc2, Tmc5, Tmem127, Tmem140, Tmem158, Tmem212, Tmem214, Tmem255a, Tmem273, Tmsb4x, Tnfrsf12a, Tnik, Tnnc1, Tnrc6a, Tnxa-ps1, Tob2, Top6bl, Tp53, Tpo, Tpst2, Tra2b, Trappc2l, Mlnr, Trim17, Trim2, Trim54, Troap, Tshz1, Tspan12, Tspyl4, Ttc34, Ttll6, Ttll7, Ttyh2, Tubal3, Twsg1, Ube3a, Ubqln2, Ubxn10, Ucn, Ucp3, Uhrf1, Ulk4, Unc5d, Uncx, Upb1, Uqcc1-ps1, Usp13, Usp9x, Uts2r, Vangl1, Vangl2, Veph1, Vgll2, Vkorc1, Vmac, Vom2r60, Vom2r71, Vom2r73, Vopp1, Vwa5b2, Washc1, Wbp4, Wdr86, Wdr93, Wee1, Whrn, Wnt11, Xpr1, Yes1, Ythdf2, Zbtb42, Zc3hav1l, Zdhhc22, Zfand3, Zfat, Zfp24, Zfp275, Zfp282, Zfp36, Zfp521, Zfp575, Zfp580, Zfp618, Zfp697, Zfp804a, Zfp870, Zfpm1, Zfpm2, Zhx2, Zhx3, Znrd2, Zp4, Zxdc, Zyx (PMID 19167457)
- Becn1, Map1lc3a (PMID 34608745)
- Ifng, Il10 (PMID 35006638)
- Hotairm1 (PMID 36066426)
- Meg3 (PMID 33547861)
- Tbx2 (PMID 27464988)

Nickel monoxide affects the expression of mRNA:
- Acbd4, Adipoq, Akap3, Akna, Ap1s1, Apbb1ip, Apol2, Arhgef4, Armcx6, Bles03, Bmp2k, Cables1, Cd300le, Cdkn1a, Cemip2, Dbndd2, Dcaf6, Def8, Dlk1, Dmxl2, Dock5, Fam20b, Frmd4a, Gng2, Grem1, Hdac5, Hist1h2bo, Hnrnpul1, Hspb7, Ifna4, Igfbp3, Il4r, Hacl2, Irf7, Jchain, Kctd13, Kif19, Kifc3, Klf9, Lamb3, Limd2, Lrp1, Matn1, Mfsd11, Mfsd2a, Mmachc, Mospd2, Nherf1, Npy, Nucb1, Or10s1, Or52h7, P2rx2, Pdzk1ip1, Plpp3, Ppargc1b, Ptp4a1, Rbm38, Rcc2, Rgs17, Rhbg, Rhobtb2, Rps6ka4, Rrp7a, Rtn4rl1, Sh2d3c, Slc12a7, Slc22a4, Slc25a41, Slc45a4, Slco1b2, Smg9, Spmip8, Srcin1, St3gal2, Syne1, Tcea2, Tfrc, Tie1, Tmem8b, Tmtc1, Ttbk2, Txn1, Ube2o, Ubr5, Vegfa, Wscd1, Zbtb39, Zbtb47, Zbtb49 (PMID 19167457)

Nickel monoxide results in increased expression of protein:
- Chuk, Cxcl1, Cxcl2, Cxcl3, Gata3, Il2, Map3k14, Nfkb1, Nos2, Tnf (PMID 27464988)
- Casp12, Casp3, Casp9, Ddit3, Hspa5 (PMID 28945320)
- Gli1, Ptch1, Shh, Smo, Sqstm1 (PMID 34608745)
- Acta2, Fn1, Vim (PMID 33547861)
- Il1b, Il6, Tgfb1 (PMID 35006638)

Nickel monoxide results in decreased expression of protein:
- Il10, Tbx2 (PMID 27464988)
- Becn1 (PMID 34608745)
- Cdh1 (PMID 33547861)
- Ifng (PMID 35006638)

Nickel monoxide analog results in increased phosphorylation of protein:
- Akt1, Mtor, Pik3r1 (PMID 33895847)

Nickel monoxide analog results in decreased expression of protein:
- Meg3 (PMID 33895847)

Nickel monoxide results in decreased methylation of promoter:
- Prkcb (PMID 36066426)

Nickel monoxide results in increased expression of protein alternative form:
- Prkcb (PMID 36066426)

Nickel monoxide analog results in increased expression of protein:
- Tgfb1 (PMID 33895847)

Nickel monoxide results in increased splicing of mRNA:
- Xbp1 (PMID 28945320)

Interactions in context:
- nickel monoxide results in increased expression of and results in increased phosphorylation of EIF2AK3 protein (PMID 28945320)
- nickel monoxide results in increased expression of and results in increased phosphorylation of ERN1 protein (PMID 28945320)
- nickel monoxide results in increased expression of and results in increased phosphorylation of JUN protein (PMID 36066426)
- nickel monoxide results in decreased lipidation of and results in decreased cleavage of MAP1LC3B protein (PMID 34608745)
- nickel monoxide results in increased expression of and results in increased phosphorylation of MAPK8 protein (PMID 36066426)

Effects on cell and tissue processes:
- nickel monoxide results in increased apoptotic process, in Hepatocytes (PMID 28945320)
- nickel monoxide results in decreased basophil chemotaxis, in Lung, Basophils (PMID 35006638)
- nickel monoxide analog results in increased lipid catabolic process, in Lung (PMID 21233593)
- nickel monoxide results in increased negative regulation of monocyte extravasation, in Lung, Monocytes (PMID 35006638)
- nickel monoxide results in increased negative regulation of multicellular organism growth, in Body Regions (PMID 35006638)
- nickel monoxide results in increased positive regulation of autophagy, in Lung (PMID 34608745)
- nickel monoxide results in increased positive regulation of collagen biosynthetic process, in Lung (PMID 36066426)
- nickel monoxide results in increased positive regulation of eosinophil extravasation, in Lung, Eosinophils (PMID 35006638)
- nickel monoxide results in increased positive regulation of inflammatory response, in Lung (PMID 35006638)
- nickel monoxide results in increased positive regulation of lymphocyte chemotaxis, in Lung, Lymphocytes (PMID 35006638)
- nickel monoxide results in increased positive regulation of neutrophil extravasation, in Lung, Neutrophils (PMID 35006638)
- nickel monoxide results in increased positive regulation of nitric oxide biosynthetic process, in Lung (PMID 27464988)
- nickel monoxide results in increased positive regulation of p38MAPK cascade, in Lung (PMID 35006638)
- nickel monoxide results in increased positive regulation of smoothened signaling pathway, in Lung (PMID 34608745)
